MNXR134249: reaction in the MetaNetX namespace

Reaction: pyruvate + NH4(+) = 3-chloro-D-alanine + H2O
Not balanced or not checked.
Compounds:
- pyruvate (MNXM23; chebi:15361), C3H3O3, charge -1, SMILES CC(=O)C(=O)[O-]
- NH4(+) (MNXM729302; chebi:28938), H4N, charge 1, SMILES [H][N+]([H])([H])[H]
- 3-chloro-D-alanine (MNXM733148; chebi:47291), C3H6ClNO2, charge 0, SMILES [NH3+][C@H](CCl)C(=O)[O-]
- H2O (WATER; mnx:WATER), H2O, charge 0, SMILES [H]O[H]

The same reaction in each source database:
- ModelSEED rxn00760: NH3 + Pyruvate + H+ = H2O + 3-Chloro-L-alanine
